Clec4a2 (MGI:MGI:1349412)
GO-CAM causal activity model. Organism: Mus musculus.

Annotated activities:
- Clec4a2 has carbohydrate binding [author statement supported by traceable reference: PMID 10438934]
Other statements:
- Clec4a2 (located in membrane) [author statement supported by traceable reference: PMID 10438934]